Ortholog: Delta3-Delta2-enoyl-CoA isomerase
KEGG ortholog K13239
Symbol: ECI2, PECI, ECI1
EC: 5.3.3.8

## Reactions catalysed
- cis,cis-3,6-Dodecadienoyl-CoA <=> trans,cis-Lauro-2,6-dienoyl-CoA (R04756)

## Pathways
- Fatty acid degradation (map00071)
- Peroxisome (map04146)
- Peroxisome - yeast (map04149)

## Functional classification
- Enzymes > 5. Isomerases > 5.3  Intramolecular oxidoreductases > 5.3.3  Transposing C=C bonds > 5.3.3.8  Delta3-Delta2-enoyl-CoA isomerase

## Genes in model organisms
- Homo sapiens (human): ECI2
- Mus musculus (house mouse): Eci2, Eci3
- Drosophila melanogaster (fruit fly): Dci
- Caenorhabditis elegans (nematode): ech-4
- Saccharomyces cerevisiae (budding yeast): ECI1
- Rattus norvegicus (rat): Eci2, Eci3
- Danio rerio (zebrafish): eci2

## Cross-references
- COG: COG1024 COG4281
- GO: 0000062 0004165

## References
- Geisbrecht BV et al. Characterization of PECI, a novel monofunctional Delta(3), Delta(2)-enoyl-CoA isomerase of mammalian peroxisomes. J Biol Chem 274:21797-803 (1999) doi:10.1074/jbc.274.31.21797
- Zhang D et al. Functional characterization of Delta3,Delta2-enoyl-CoA isomerases from rat liver. J Biol Chem 277:9127-32 (2002) doi:10.1074/jbc.M112228200
- Geisbrecht BV et al. Molecular characterization of Saccharomyces cerevisiae Delta3, Delta2-enoyl-CoA isomerase. J Biol Chem 273:33184-91 (1998) PMID:9837886
